2-hydroxyatorvastatin
Homo sapiens, Comparative Toxicogenomics Database, MeSH C518963

Effects on cell and tissue processes:
- [5-(N-(4-((4-ethylbenzyl)thio)phenyl)sulfamoyl)-2-methylbenzoic acid results in decreased xenobiotic transmembrane transport] which results in decreased import of 2-hydroxyatorvastatin, in Liver (PMID 23631744)
- [5-(N-(4-((4-ethylbenzyl)thio)phenyl)sulfamoyl)-2-methylbenzoic acid results in decreased xenobiotic transmembrane transport] which results in increased abundance of 2-hydroxyatorvastatin, in Serum (PMID 23631744)
